casp2 (ZFIN:ZDB-GENE-030825-3)
GO-CAM causal activity model. Organism: Danio rerio.

Annotated activities:
- casp2 acts causally upstream of or within positive regulation of apoptotic process [direct assay: PMID 16888647]
- casp2 acts causally upstream of or within regulation of endopeptidase activity [genetic interaction: PMID 22956347]
- casp2 acts causally upstream of or within intrinsic apoptotic signaling pathway in response to DNA damage [genetic interaction: PMID 18510930]